uncharacterized protein
KEGG ortholog K09749

Functional classification
* KEGG Orthology (KO) > Not Included in Pathway or Brite > Poorly characterized > Function unknown

Cross-references
* COG: COG1315
